Methylglyoxal degradation in Aliivibrio fischeri (strain ATCC 700601 / ES114) (Vibrio fischeri)

Class: Secondary metabolite metabolism

Sub-pathway: (R)-lactate from methylglyoxal
Step 2 of 2: Hydroxyacylglutathione hydrolase, gene gloB (VF_1938), UniProt Q5E3G3, EC 3.1.2.6
  an S-(2-hydroxyacyl)glutathione + H2O = a 2-hydroxy carboxylate + glutathione + H(+) [RHEA:21864]
  Cofactors: Zn(2+)
  Function: Thiolesterase that catalyzes the hydrolysis of S-D-lactoyl-glutathione to form glutathione and D-lactic acid.
  Evidence for the pathway: by sequence model
